# Ccl14
Organism: Mus musculus

Receptors in cell-cell communication lists:
- Ackr1 (Atypical chemokine receptor 1): listed by Baccin 2020; secreted ligand; curators' verdict: scavenger